Klf4 (Kruppel-like transcription factor 4 (gut))
Mus musculus, TRRUST v2

Content: regulatory links found by sentence-based text mining and checked by hand

Activated targets (10):
- Cebpb (CCAAT/enhancer binding protein beta): PMID 18396140
- Tsix (X (inactive)-specific transcript, opposite strand): PMID 21085182
- Dmp1 (dentin matrix protein 1): PMID 23558921, 23430263
- Agrp (agouti related neuropeptide): PMID 20980461
- Bglap2 (bone gamma-carboxyglutamate protein 2): PMID 22206865
- Rlim (ring finger protein, LIM domain interacting): PMID 11013082
- Cdkn2b (cyclin dependent kinase inhibitor 2B): PMID 21746878
- Cdh1 (cadherin 1): PMID 21746878
- Lefty1 (left right determination factor 1): PMID 16954384, 24161396
- Ccnd2 (cyclin D2): PMID 17878366

Repressed targets (2):
- Serpine1 (serine (or cysteine) peptidase inhibitor, clade E, member 1): PMID 16169848
- Snai2 (snail family zinc finger 2): PMID 22937066

Targets, direction not stated (7):
- Dspp (dentin sialophosphoprotein): PMID 23430263
- Muc5ac (mucin 5, subtypes A and C, tracheobronchial/gastric): PMID 23293291
- Nanog (Nanog homeobox): PMID 19816951, 20071344
- Nos2 (nitric oxide synthase 2, inducible): PMID 16169848, 20946687
- Ptgs2 (prostaglandin-endoperoxide synthase 2): PMID 20946687
- Slurp1 (secreted Ly6/Plaur domain containing 1): PMID 23139280
- Sprr2a1 (small proline-rich protein 2A1): PMID 10431239
